Up Regulation, CD36
Key event 54, AOP-Wiki

Level of organisation: Molecular
Cell type: hepatocyte
Component: process gene expression (GO:0010467), object platelet glycoprotein 4 (PR:000001905), action increased
Upstream events: Activation, LXR; peroxisome proliferator activated receptor promoter demethylation; Activation, AhR; Activation, PXR/SXR; Activation, Pregnane-X receptor, NR1I2
Downstream events: Increase, Fatty acid influx; Increased, Fatty acid influx
Taxa (evidence): Vertebrates (high)
Life stages: Adult (high), Juvenile (moderate)
Sex: Unspecific (high)

Part of:
- LXR activation leading to hepatic steatosis (AOP 34, as key event)
- AhR activation leading to hepatic steatosis (AOP 57, as key event)
- NR1I3 (CAR) suppression leading to hepatic steatosis (AOP 58, as key event)
- NR1I2 (Pregnane X Receptor, PXR)  activation leading to hepatic steatosis (AOP 60, as key event)
- Pregnane X Receptor (PXR) activation leads to liver steatosis (AOP 517, as key event)

How it works:
Fatty acid translocase CD36 (FAT/CD36) is a scavenger protein mediating uptake and intracellular transport of long-chain fatty acids (FA) in diverse cell types [1], [2]. In addition, CD36 can bind a variety of molecules including acetylated low density lipoproteins (LDL), collagen and phospholipids [3]. CD36 has been shown to be expressed in liver tissue [4], [5]. It is located in lipid rafts and non-raft domains of the cellular plasma membrane and most likely facilitates LCFA transport by accumulating LCFA on the outer surface [6], [7], [8].
FAT/CD36 gene is a liver specific target of LXR activation [9]. Studies have confirmed that the lipogenic effect of LXR and activation of FAT/CD36 was not a simple association, since the effect of LXR agonists on increasing hepatic and circulating levels of triglycerides and free fatty acids (FFAs) was largely abolished in FAT/CD36 knockout mice suggesting that intact expression and/or activation of FAT/CD36 is required for the steatotic effect of LXR agonists [10], [11]. In addition to the well-defined pathogenic role of FAT/CD36 in hepatic steatosis in rodents the human up-regulation of the FAT/CD36 in NASH patients is confirmed [12]. There are now findings that can accelerate the translation of FAT/CD36 metabolic functions determined in rodents to humans [13] and suggest that the translocation of this fatty acid transporter to the plasma membrane of hepatocytes may contribute to liver fat accumulation in patients with NAFLD and HCV [14]. In addition, hepatic FAT/CD36 up-regulation is significantly associated with insulin resistance, hyperinsulinaemia and increased steatosis in patients with NASH and HCV G1 (Hepatitis C Virus Genotype1) with fatty liver. Recent data show that CD36 is also increased in the liver of morbidly obese patients and correlated to free FA levels [15].

How it is measured or detected:
CD36 is measured by changes in gene expression and protein levels.

Taxonomic applicability:
Life Stage: Older individuals are more likely to manifest this key event (adults > juveniles) due to increased opportunity to upregulate gene expression.
Sex: Applies to both males and females.
Taxonomic: Appears to be present broadly in vertebrates, with most representative studies in mammals (humans, lab mice, lab rats).

References:
- ↑ Su & Abumrad 2009 - Su X., Abumrad N.A., Cellular fatty acid uptake: a pathway under construction. Trends
Endocrinol. Metab., 20 (No 2), 72-77, 2009
- ↑ He et al. 2011 - He J. et al, The emerging roles of fatty acid translocase/CD36 and the aryl hydrocarbon
receptor in fatty liver disease, Exp. Med. And Biology, 236, 1116-1121, 2011
- ↑ Krammer 2011 - Krammer J. et al, Overexpression of CD36 and Acyl-CoA Synthetases FATP2, FATP4
and ACSL1 Increases Fatty Acid Uptake in Human Hepatoma Cells, Int. J. Med. Sci.,
8(7), 599-614, 2011
- ↑ Pohl et al. 2005 - Pohl J., et al, FAT/CD36-mediated long-chain fatty acid uptake in adipocytes requires
plasma membrane rafts, Mol. Biol. Cell., 16 (No 1), 24-31, 2005
- ↑ Cheung et al. 2007 - Cheung L., et al, Hormonal and nutritional regulation of alternative CD36 transcripts
in rat liver--a role for growth hormone in alternative exon usage, BMC Mol. Biol., 8, 60,
2007
- ↑ Ehehalt et al. 2008 - Ehehalt R., et al, Uptake of long chain fatty acids is regulated by dynamic interaction
of FAT/CD36 with cholesterol/sphingolipid enriched microdomains (lipid rafts). BMC
Cell. Biol., 9, 45, 2008
- ↑ Pohl et al. 2005 - Pohl J., et al, FAT/CD36-mediated long-chain fatty acid uptake in adipocytes requires
plasma membrane rafts, Mol. Biol. Cell., 16 (No 1), 24-31, 2005
- ↑ Krammer 2011 - Krammer J. et al, Overexpression of CD36 and Acyl-CoA Synthetases FATP2, FATP4
and ACSL1 Increases Fatty Acid Uptake in Human Hepatoma Cells, Int. J. Med. Sci.,
8(7), 599-614, 2011
- ↑ Zhou 2008 - Zhou J., Hepatic fatty acid transporter Cd36 is a common target of LXR, PXR, and
PPAR gamma in promoting steatosis, Gastroenterology, 134 (No 2),556-567, 2008
- ↑ Febbraio et al. 1999 - Febbraio M., et al, A null mutation in murine CD36 reveals an important role in fatty
acid and lipoprotein metabolism, J Biol Chem, 274, 19055–19062, 1999
- ↑ Lee et al. 2008 - Lee J.H., et al, PRX and LXR in hepatic Steatosis: a new dog and an old dog with new
tricks, Mol. Pharm., 5(No 1),60-66, 2008
- ↑ Zhu et al. 2011 - Zhu L., et al, Lipid in the livers of adolescents with non-alcoholic steatohepatitis:
combined effects of pathways on steatosis, Metabolism Clinical and experimental, 30,
1001-1011, 2011
- ↑ Love-Gregory et al. 2011 - Love-Gregory L., Abumrad N.A., CD36 genetics and the metabolic complications of
obesity, Current Opinions in Clinical Nutition and Metabolic Care, 14 (No 6), 527-534,
2011
- ↑ Miquilena-Colina et al. 2011 - Miquilena-Colina M.E., et al, Hepatic fatty acid translocase CD36 upregulation is
associated with insulin resistance, hyperinsulinaemia and increased steatosis in nonalcoholic
steatohepatitis and chronic hepatitis C, Gut., 60 (No 10), 1394-1402 , 2011
- ↑ Bechmann et al. 2010 - Bechmann L.P., et al, Apoptosis is associated with CD36/fatty acid translocase
upregulation in non-alcoholic steatohepatitis, Liver Int., 30 (No 6), 850-859, 2010
NOTE: Italics symbolize edits from John Frisch